Ortholog: ZW10 interactor
KEGG ortholog K19943
Symbol: ZWINT

Functional classification
KEGG Orthology (KO) > Brite Hierarchies > Protein families: genetic information processing > Membrane trafficking
Membrane trafficking > Exocytosis > Small GTPases and associated proteins > Rab associated proteins

Genes in model organisms
Homo sapiens (human): ZWINT
Mus musculus (house mouse): Zwint
Rattus norvegicus (rat): Zwint
Danio rerio (zebrafish): si:dkey-225f5.4

References
van Vlijmen T et al. A unique residue in rab3c determines the interaction with novel binding protein Zwint-1. FEBS Lett 582:2838-42 (2008) PMID:18625232
Wang H et al. Human Zwint-1 specifies localization of Zeste White 10 to kinetochores and is essential for mitotic checkpoint signaling. J Biol Chem 279:54590-8 (2004) PMID:15485811
